Caption: (A) The AMPK pathway is influenced by adenylate concentration. AMPKα is activated by phosphorylation on Thr172 of its activation loop by the kinases LKB1, TAK1, or CaMKKβ. LKB1 promotes enhanced AMPK phosphorylation under a high AMP:ATP ratio. One biological output of AMPK activity is the inhibition of mRNA translation under low-energy conditions through inhibition of mTORC1 activity. (B) α-KG– dependent enzymes (in yellow) are a class of enzymes regulated by TCA cycle intermediates that require molecular oxygen (O2) and α-KG for their enzymatic activity. Oxygen, α-KG, ascorbate, and iron (green) are positive regulators of these enzymes, whereas the TCA cycle intermediates fumarate and succinate (blue) antagonize their reactions. PHDs destabilize HIF-1α protein, resulting in decreased expression of HIF-1α targets and a reduction in glycolysis. TET2 hydroxylates 5-methylcytosine residues to promote DNA demethylation, whereas JmjC promotes demethylation of trimethylated histones in chromatin.
Paper: Fueling Immunity: Insights into Metabolism and Lymphocyte Function. Erika L. Pearce, et al. Science. ;342(6155):1242454-1242454. PMC4486656, F4
Pathway figure: Fueling Immunity: Insights into Metabolism and Lymphocyte Function
